Sterigmatocystin biosynthesis: steps and enzymes across species

Class: Mycotoxin biosynthesis. Curated in 1 organisms.

Members:
- Demethylsterigmatocystin 6-O-methyltransferase stcP (EC 2.1.1.109), 1 protein: 6-demethylsterigmatocystin + S-adenosyl-L-methionine = sterigmatocystin + S-adenosyl-L-homocysteine + H(+)
- Norsolorinic acid synthase stcA (EC 2.3.1.221), 1 protein: hexanoyl-[ACP] + 7 malonyl-CoA + 6 H(+) = noranthrone + holo-[ACP] + 7 CO2 + 7 CoA + 2 H2O
- Cytochrome P450 monooxygenase stcB (EC 1.14.-.-), 1 protein
- Peroxidase stcC (EC 1.11.1.-), 1 protein
- Norsolorinic acid ketoreductase stcE (EC 1.1.1.349), 1 protein: (1'S)-averantin + NADP(+) = norsolorinic acid + NADPH + H(+)
- Cytochrome P450 monooxygenase stcF (EC 1.14.-.-), 1 protein
- Versiconal hemiacetal acetate esterase stcI (EC 3.1.1.94), 1 protein: (2S,3S)-versiconal hemiacetal acetate + H2O = (2S-3S)-versiconal hemiacetal + acetate + H(+); (3S)-versiconol acetate + H2O = (S)-versiconol + acetate + H(+)
- Fatty acid synthase alpha subunit stcJ (EC 2.3.1.86, 1.1.1.100, 2.3.1.41), 1 protein: acetyl-CoA + n malonyl-CoA + 2n NADPH + 4n H(+) = a long-chain-acyl-CoA + n CoA + n CO2 + 2n NADP(+).; a fatty acyl-[ACP] + malonyl-[ACP] + H(+) = a 3-oxoacyl-[ACP] + holo-[ACP] + CO2; a (3R)-hydroxyacyl-[ACP] + NADP(+) = a 3-oxoacyl-[ACP] + NADPH + H(+)
- Fatty acid synthase beta subunit stcK (EC 2.3.1.86, 4.2.1.59, 1.3.1.9, 2.3.1.38, 2.3.1.39, 3.1.2.14), 1 protein: acetyl-CoA + n malonyl-CoA + 2n NADPH + 4n H(+) = a long-chain-acyl-CoA + n CoA + n CO2 + 2n NADP(+).; holo-[ACP] + acetyl-CoA = acetyl-[ACP] + CoA; holo-[ACP] + malonyl-CoA = malonyl-[ACP] + CoA; a (3R)-hydroxyacyl-[ACP] = a (2E)-enoyl-[ACP] + H2O; a 2,3-saturated acyl-[ACP] + NAD(+) = a (2E)-enoyl-[ACP] + NADH + H(+); (9Z)-octadecenoyl-[ACP] + H2O = (9Z)-octadecenoate + holo-[ACP] + H(+)
- Versicolorin B desaturase stcL (EC 1.14.19.n5), 1 protein: versicolorin B + NADPH + O2 + H(+) = versicolorin A + NADP(+) + 2 H2O
- Versicolorin B synthase stcN (EC 4.2.1.143, 4.2.1.142), 1 protein: (2S-3S)-versiconal hemiacetal = versicolorin B + H2O; (S)-5'-oxoaverantin + H(+) = (1'S,5'S)-averufin + H2O
- Averufin oxidase stcO (EC 1.-.-.-), 1 protein
- Oxidoreductase stcQ (EC 1.-.-.-), 1 protein
- Cytochrome P450 monooxygenase stcS (EC 1.14.-.-), 1 protein
- Glutathione S-transferase stcT (EC 2.5.1.-), 1 protein
- Versicolorin reductase stcU (EC 1.3.1.-), 1 protein: (4S,8R)-2,13,16,20-tetrahydroxy-7,9-dioxapentacyclo[10.8.0.0(3,10).0(4,8).0(14,19)]icosa-1(12),2,5,10,13,16,19-heptaen-18-one + NADPH + H(+) = (4S,8R,16R)-2,13,16,20-tetrahydroxy-7,9-dioxapentacyclo[10.8.0.0(3,10).0(4,8).0(14,19)]icosa-1(12),2,5,10,13,19-hexaen-18-one + NADP(+)
- Norsolorinic acid reductase stcV (EC 1.1.1.-), 1 protein
- FAD-binding monooxygenase stcW (EC 1.14.13.-), 1 protein
- 5'-hydroxyaverantin dehydrogenase stcG (EC 1.1.1.352), 1 protein: (1'S,5'S)-5'-hydroxyaverantin + NAD(+) = (S)-5'-oxoaverantin + NADH + H(+); (1'S,5'R)-5'-hydroxyaverantin + NAD(+) = (S)-5'-oxoaverantin + NADH + 2 H(+)
Regulators:
- Sterigmatocystin biosynthesis regulatory protein, 1 protein
